MNXR97946: Epoxide hydrolase

Reaction: 1,2-dihydronaphthalene-1,2-diol (MNXM114239) = naphthalene 1,2-oxide (MNXM12425) + H2O (WATER)
Mass and charge balanced.
Compounds:
- 1,2-dihydronaphthalene-1,2-diol (MNXM114239; chebi:28516), C10H10O2, charge 0, SMILES OC1C=CC2=CC=CC=C2C1O
- naphthalene 1,2-oxide (MNXM12425; chebi:52431), C10H8O, charge 0, SMILES C1=CC=C2C(=C1)C=CC1OC21
- H2O (WATER; mnx:WATER), H2O, charge 0, SMILES [H]O[H]

The same reaction in each source database:
- BiGG EPOH (Epoxide hydrolase): 1,2-Dihydronaphthalene-1,2-diol = H2O H2O + Naphthalene epoxide
